A pathway in Bos taurus.

How the pathway is wired:
- ERVK6 -- RUVBL1
- ERVK6 -- INO80D
- ERVK6 -- ACTL6A
- RUVBL1 -- E2F7
- RUVBL1 -- RUVBL1
- RUVBL1 -- KIF20B
- RUVBL1 leads to MCM4
- RUVBL1 <-> TP60
- E2F7 -- E2F7
- E2F7 leads to Rt (dashed line)
- Rt inhibits TOP2A (dashed line)
- Rt leads to ECT2
- Rt -- Mcm
- Rt leads to E2I
- Rt leads to Histone H4 (dashed line)
- Rt leads to CCNA1
- Rt inhibits CCNA1; CCNA1 leads to Rt
- Rt -- CENPF
- TOP2A leads to TOP2A
- ECT2 -- ECT2
- Mcm -- Histone H4
- Histone H4 leads to Histone H4
- Histone H4 -- ACTL6A
- Histone H4 -- AURKA
- Histone H4 leads to MCM4
- ACTL6A -- RUVBL1
- AURKA leads to nfkb (complex) (dashed line)
- AURKA -- CEP192 (SEH1L)
- nfkb (complex) leads to E2F7 (dashed line)
- nfkb (complex) leads to nfkb (complex)
- nfkb (complex) -- E2I
- nfkb (complex) leads to Veg? (dashed line)
- nfkb (complex) <-> NOTCH1
- E2I leads to UBE2C
- E2I leads to Mcm (dashed line)
- E2I leads to E2I (dashed line)
- E2I leads to TPX2
- E2I leads to CCNA1
- E2I leads to MYBL2
- UBE2C -- UBE2C
- TPX2 <-> H3F3A (H3-3A)
- TPX2 -- CEP192 (SEH1L)
- H3F3A (H3-3A) leads to Histone H4
- H3F3A (H3-3A) leads to MCM4
- H3F3A (H3-3A) leads to MYBL2
- H3F3A (H3-3A) leads to H3F3A (H3-3A) (dashed line)
- H3F3A (H3-3A) leads to ES1 (GATD3)
- MCM4 leads to MCM4
- MYBL2 -- LIN9
- CEP192 (SEH1L) -- CEP192 (SEH1L)
- CCNA1 leads to MCM4 (dashed line)
- CCNA1 leads to MYBL2 (dashed line)
- CCNA1 <-> H3F3A (H3-3A)
- Veg? leads to UBE2C (dashed line)
- Veg? leads to KIF15 (dashed line)
- Veg? leads to TPX2 (dashed line)
- Veg? leads to KIF20B (dashed line)
- Veg? leads to Veg?
- Veg? leads to ESM1 (dashed line)
- Veg? leads to CENPF (dashed line)
- Veg? leads to NOTCH1 (dashed line)
- Veg? leads to AURKA (dashed line)
- Veg? leads to H3F3A (H3-3A) (dashed line)
- KIF15 -- TPX2
- CENPF -- CENPF
- CENPF -- NUP107
- NUP107 -- NUP107
- NOTCH1 leads to CCNA1
- NOTCH1 leads to ESM1
- NOTCH1 leads to NOTCH1
- NOTCH1 leads to ES1 (GATD3)
- TP60 leads to Histone H4 (dashed line)
- TP60 leads to MCM4
- TP60 leads to H3F3A (H3-3A) (dashed line)
- INO80D -- GATS (CASTOR2)
- INO80D -- RUVBL1
- GATS (CASTOR2) -- RUVBL1
- GATS (CASTOR2) -- ACTL6A
- APC -- UBE2C
- APC -- TPX2
- APC -- Veg?
- APC leads to CCNA1 (dashed line)
- SMOC2 leads to CENPF (dashed line)
- SMOC2 leads to MCM4 (dashed line)
- SMOC2 leads to H3F3A (H3-3A) (dashed line)
- S100P -- S100P
- S100P leads to nfkb (complex) (dashed line)
- RNF216 -- RNF216
- RNF216 -- UBE2C
- RNF216 leads to nfkb (complex) (dashed line)

Members (27): KIF15, RT, ESM1, NOTCH1, GATD3, AURKA, MYBL2, LIN9, CCNA1, CENPF, NUP107, SMOC2, H3-3A, MCM4, KIF20B, APC, UBE2C, RNF216, E2F7, ECT2, TOP2A, INO80D, RUVBL1, ACTL6A, CASTOR2, TPX2, SEH1L

This is the pathway: Gastric cancer network 1
Bos taurus pathway, WikiPathways WP3166
This pathway was inferred from Homo sapiens pathway WP2361 with a 74.0% conversion rate.
Classified as: gastric adenocarcinoma; stomach cancer; cell cycle pathway, mitotic; cancer pathway

Network generated by mapping candidate oncogenes and tumor suppressor genes identified by integrated analysis of expression array and aCGH data. Networks generated by Ingenuity Pathway Analysis.

References:
- Fan B et al. (2012) Integration of DNA copy number alterations and transcriptional expression analysis in human gastric cancer. PLoS One. PMID 22539939